MNXR174877: ATP phosphohydrolase (disaccharide-importing)

Reaction: H(+) [side 1] + ADP [side 1] + sucralose [side 1] + phosphate [side 1] = ATP [side 1] + sucralose [side 2] + H2O [side 1]
Mass and charge balanced. Transport between compartments.
EC numbers: 3.6.3.18 (Transferred entry: 7.5.2.2)

The same reaction in each source database:
- ModelSEED rxn18558 (ATP phosphohydrolase (disaccharide-importing); 3.6.3.18-RXN.ce.metaexp.CPD-5582_CPD-5582; oligosaccharide-transporting ATPase): H2O [inside] + ATP [inside] + Sucralose [outside] = ADP [inside] + Phosphate [inside] + H+ [inside] + Sucralose [inside]
